SETD6
Mus musculus, iPTMnet

Note: the organism is that of the substrates

Substrates (methylation sites) (1):
- Rela (Rela proto-oncogene, NFKB subunit): K310 (UniProt); PMID 21131967
